HNRNPA1P16 (Homo sapiens): relations recorded in Comparative Toxicogenomics Database

HNRNPA1P16 is affected by aristolochic acid A [PMID 33212167].